D-lactoyl-CoA (cpd26825) in ModelSEED biochemistry

formula C24H36N7O18P3S, charge -4, mass 839.0; SMILES C[C@@H](O)C(=O)SCCNC(=O)CCNC(=O)[C@H](O)C(C)(C)COP(=O)([O-])OP(=O)([O-])OC[C@H]1O[C@@H](n2cnc3c(N)ncnc32)[C@H](O)[C@@H]1OP(=O)([O-])[O-]; InChIKey VIWKEBOLLIEAIL-AGCMQPJKSA-J

Synonyms: (R)-lactoyl-CoA; (R)-lactoyl-coenzyme A(4-); 3'-phosphonatoadenosine 5'-{3-[(3R)-3-hydroxy-4-{[3-({2-[((2R)-2-hydroxypropanoyl)sulfanyl]ethyl}amino)-3-oxopropyl]amino}-2,2-dimethyl-4-oxobutyl] diphosphate}; D-lactoyl-CoA(4-); D-lactoyl-coenzyme A(4-)

MetaCyc D-LACTOYL-COA; ChEBI 70980

Formed in:
- Propionyl-CoA + D-Lactate <=> Propionate + D-lactoyl-CoA (rxn20020, EC 2.8.3.-)
- Acetyl-CoA + D-Lactate <=> Acetate + D-lactoyl-CoA (rxn41806, EC 2.8.3.1)
- NAD + CoA + D-Lactaldehyde <=> NADH + H+ + D-lactoyl-CoA (rxn42716)
Consumed in:
- D-lactoyl-CoA <=> H2O + Acrylyl-CoA (rxn20023, EC 4.2.1.54)